1-deoxy-D-xylulose 5-phosphate biosynthesis in Bacillus cereus (strain ATCC 14579 / DSM 31 / CCUG 7414 / JCM 2152 / NBRC 15305 / NCIMB 9373 / NCTC 2599 / NRRL B-3711)

Class: Metabolic intermediate biosynthesis

Sub-pathway: 1-deoxy-D-xylulose 5-phosphate from D-glyceraldehyde 3-phosphate and pyruvate
Step 1 of 1: 1-deoxy-D-xylulose-5-phosphate synthase, gene dxs (BC_4176), UniProt Q818R9, EC 2.2.1.7
  D-glyceraldehyde 3-phosphate + pyruvate + H(+) = 1-deoxy-D-xylulose 5-phosphate + CO2 [RHEA:12605]
  Cofactors: Mg(2+), thiamine diphosphate
  Function: Catalyzes the acyloin condensation reaction between C atoms 2 and 3 of pyruvate and glyceraldehyde 3-phosphate to yield 1-deoxy-D-xylulose-5-phosphate (DXP).
  Evidence for the pathway: by sequence model
